Relations of Homo sapiens NRK in HumanCyc, through Pathway Commons
These relations were computed from reaction records, so a cited paper may support only one of the underlying steps.

NRK catalyses a step that follows the step catalysed by OGA [PMID 11788610].